Organism: Aspergillus fischeri (strain ATCC 1020 / DSM 3700 / CBS 544.65 / FGSC A1164 / JCM 1740 / NRRL 181 / WB 181) (Neosartorya fischeri)

Member: Dol-P-Man:Man(5)GlcNAc(2)-PP-Dol alpha-1,3-mannosyltransferase, gene alg3, UniProt A1DDZ3, EC 2.4.1.258
  an alpha-D-Man-(1->2)-alpha-D-Man-(1->2)-alpha-D-Man-(1->3)-[alpha-D-Man-(1->6)]-beta-D-Man-(1->4)-beta-D-GlcNAc-(1->4)-alpha-D-GlcNAc-diphospho-di-trans,poly-cis-dolichol + a di-trans,poly-cis-dolichyl beta-D-mannosyl phosphate => an alpha-D-Man-(1->2)-alpha-D-Man-(1->2)-alpha-D-Man-(1->3)-[alpha-D-Man-(1->3)-alpha-D-Man-(1->6)]-beta-D-Man-(1->4)-beta-D-GlcNAc-(1->4)-alpha-D-GlcNAc-diphospho-di-trans,poly-cis-dolichol + a di-trans,poly-cis-dolichyl phosphate + H(+) [RHEA:29527]
  Location: Endoplasmic reticulum membrane; Multi-pass membrane protein
  Function: Dol-P-Man:Man(5)GlcNAc(2)-PP-Dol alpha-1,3-mannosyltransferase that operates in the biosynthetic pathway of dolichol-linked oligosaccharides, the glycan precursors employed in protein asparagine (N)-glycosylation. The assembly of dolichol-linked oligosaccharides begins on the cytosolic side of the endoplasmic reticulum membrane and finishes in its lumen. The sequential addition of sugars to dolichol pyrophosphate produces dolichol-linked oligosaccharides containing fourteen sugars, including two GlcNAcs, nine mannoses and three glucoses. Once assembled, the oligosaccharide is transferred from the lipid to nascent proteins by oligosaccharyltransferases. In the lumen of the endoplasmic reticulum, adds the first dolichyl beta-D-mannosyl phosphate derived mannose in an alpha-1,3 linkage to Man(5)GlcNAc(2)-PP-dolichol to produce Man(6)GlcNAc(2)-PP-dolichol.
  Evidence for the pathway: by similarity
Member: Probable mannosyl-oligosaccharide alpha-1,2-mannosidase 1B, gene mns1B, UniProt A1D1W1, EC 3.2.1.113
  N(4)-(alpha-D-Man-(1->2)-alpha-D-Man-(1->2)-alpha-D-Man-(1->3)-[alpha-D-Man-(1->2)-alpha-D-Man-(1->3)-[alpha-D-Man-(1->2)-alpha-D-Man-(1->6)]-alpha-D-Man-(1->6)]-beta-D-Man-(1->4)-beta-D-GlcNAc-(1->4)-beta-D-GlcNAc)-L-asparaginyl-[protein] (N-glucan mannose isomer 9A1,2,3B1,2,3) + 4 H2O = N(4)-(alpha-D-Man-(1->3)-[alpha-D-Man-(1->3)-[alpha-D-Man-(1->6)]-alpha-D-Man-(1->6)]-beta-D-Man-(1->4)-beta-D-GlcNAc-(1->4)-beta-D-GlcNAc)-L-asparaginyl-[protein] (N-glucan mannose isomer 5A1,2) + 4 beta-D-mannose [RHEA:56008]
  N(4)-(alpha-D-Man-(1->2)-alpha-D-Man-(1->2)-alpha-D-Man-(1->3)-[alpha-D-Man-(1->3)-[alpha-D-Man-(1->2)-alpha-D-Man-(1->6)]-alpha-D-Man-(1->6)]-beta-D-Man-(1->4)-beta-D-GlcNAc-(1->4)-beta-D-GlcNAc)-L-asparaginyl-[protein] (N-glucan mannose isomer 8A1,2,3B1,3) + 3 H2O = N(4)-(alpha-D-Man-(1->3)-[alpha-D-Man-(1->3)-[alpha-D-Man-(1->6)]-alpha-D-Man-(1->6)]-beta-D-Man-(1->4)-beta-D-GlcNAc-(1->4)-beta-D-GlcNAc)-L-asparaginyl-[protein] (N-glucan mannose isomer 5A1,2) + 3 beta-D-mannose [RHEA:56028]
  Cofactors: Ca(2+), Mg(2+)
  Location: Cytoplasmic vesicle lumen
  Evidence for the pathway: by similarity

Pathway: protein glycosylation (protein modification) in Aspergillus fischeri (strain ATCC 1020 / DSM 3700 / CBS 544.65 / FGSC A1164 / JCM 1740 / NRRL 181 / WB 181) (Neosartorya fischeri).
